EC 2.1.1.110: sterigmatocystin 8-O-methyltransferase (BRENDA)
Reaction: S-adenosyl-L-methionine + dihydrosterigmatocystin = S-adenosyl-L-homocysteine + 8-O-methyldihydrosterigmatocystin
Class: Transferases > Transferring one-carbon groups > Methyltransferases
Synonyms: methyltransferase, sterigmatocystin, O-methyltransferase II, sterigmatocystin methyltransferase
BRENDA pathways: aflatoxin biosynthesis
KEGG pathways: Biosynthesis of secondary metabolites
MetaCyc pathways: aflatoxins B1 and G1 biosynthesis; aflatoxins B2 and G2 biosynthesis

Protein:
- Aspergillus flavus, Aspergillus flavus 3357 [Keller 1993, Liu 1999]
- CP461, SRCC 2043; Aspergillus parasiticus [Bhatnagar 1987, Liu 1999]
- NIAH-26; Aspergillus parasiticus, Aspergillus parasiticus NIAH-26 [Yabe 1989]
- SRCC 163; Aspergillus parasiticus, Aspergillus parasiticus SRCC 163 [Bhatnagar 1988, Keller 1993]

Natural substrates and products:
- S-adenosyl-L-methionine + sterigmatocystin -> S-adenosyl-L-homocysteine + 8-O-methylsterigmatocystin (involved in the biosynthesis of aflatoxins in fungi); Aspergillus parasiticus, Aspergillus parasiticus SRCC 163 [Bhatnagar 1988, Bhatnagar 1987]
- S-adenosyl-L-methionine + sterigmatocystin -> S-adenosyl-L-homocysteine + 8-O-methylsterigmatocystin (penultimate step in aflatoxin biosynthetic pathway); Aspergillus flavus, Aspergillus parasiticus, Aspergillus parasiticus SRCC 163 [Keller 1993]

Substrates and products:
- S-adenosyl-L-methionine + dihydrosterigmatocystin -> S-adenosyl-L-homocysteine + dihydro-8-O-methylsterigmatocystin; Aspergillus parasiticus, Aspergillus parasiticus NIAH-26 [Yabe 1989]
- S-adenosyl-L-methionine + sterigmatocystin -> S-adenosyl-L-homocysteine + 8-O-methylsterigmatocystin; Aspergillus parasiticus, Aspergillus parasiticus NIAH-26, Aspergillus parasiticus SRCC 163, Aspergillus flavus, Aspergillus flavus 3357 [Yabe 1989, Bhatnagar 1988, Bhatnagar 1987, Keller 1993, Liu 1999]

Inhibitors (-):
- Cu2+ (0.1 mM, 58% inhibition); Aspergillus parasiticus [Liu 1999]
- Fe2+ (0.1 mM, 87% inhibition); Aspergillus parasiticus [Liu 1999]
- Hg2+ (0.1 mM, complete inhibition); Aspergillus parasiticus [Liu 1999]
- Phenylmercuriacetate (0.1 mM, 96% inhibition); Aspergillus parasiticus [Liu 1999]
- S-adenosyl-L-homocysteine; Aspergillus parasiticus [Liu 1999]

Ki:
- 0.0012 mM for S-adenosyl-L-homocysteine; Aspergillus parasiticus [Liu 1999]

KM:
- 0.0018 mM for sterigmatocystin; Aspergillus parasiticus [Bhatnagar 1988]
- 0.002 mM for sterigmatocystin; Aspergillus parasiticus [Keller 1993]
- 0.0096 mM for S-adenosyl-L-methionine; Aspergillus parasiticus [Keller 1993]
- 0.042 mM for S-adenosyl-L-methionine; Aspergillus parasiticus [Bhatnagar 1988]

kcat:
- 0.022 s-1 for sterigmatocystin; Aspergillus parasiticus [Bhatnagar 1988]
- 1.4 s-1 for sterigmatocystin; Aspergillus parasiticus [Keller 1993]
- 2.2 s-1 for sterigmatocystin; Aspergillus parasiticus [Bhatnagar 1988]

Specific activity:
- 0.0195 µmol/min/mg; Aspergillus parasiticus [Liu 1999]
- 0.021 µmol/min/mg; Aspergillus parasiticus [Keller 1993]

Localisation:
- soluble; Aspergillus parasiticus [Keller 1993]

Source tissue:
- mycelium; Aspergillus flavus [Keller 1993]

Subunits:
- x * 40000, SRRC 163, SDS-PAGE, the 40000 Da protein is distinct from the 168000 Da methyl transferase purified from the same fungal strain; Aspergillus parasiticus [Keller 1993]
- dimer (1 * 110000 + 1 * 58000, SRCC 163, SDS-PAGE); Aspergillus parasiticus [Bhatnagar 1988]

Molecular weight:
- 110000 Da (1 * 110000 + 1 * 58000, SRCC 163, SDS-PAGE); Aspergillus parasiticus [Bhatnagar 1988]
- 160000 Da (gel filtration); Aspergillus parasiticus [Bhatnagar 1988]
- 168000 Da; Aspergillus parasiticus [Bhatnagar 1988]
- 40000 Da (x * 40000, SRRC 163, SDS-PAGE, the 40000 Da protein is distinct from the 168000 Da methyl transferase purified from the same fungal strain); Aspergillus parasiticus [Keller 1993]
- 58000 Da (1 * 110000 + 1 * 58000, SRCC 163, SDS-PAGE); Aspergillus parasiticus [Bhatnagar 1988]

pH optimum:
- 7-9.4; Aspergillus parasiticus [Keller 1993]
- 7.5; Aspergillus parasiticus [Bhatnagar 1988]
- 7.5-8; Aspergillus parasiticus [Bhatnagar 1988]

Temperature optimum:
- 25-35 °C; Aspergillus parasiticus [Bhatnagar 1988]
- 40-45 °C; Aspergillus parasiticus [Keller 1993]

Temperature range:
- 25-60 °C (approx. 35% of maximal activity at 25°C, approx. 30% of maximal activity at 60°C); Aspergillus parasiticus [Keller 1993]

Purification:
- NIAH-26; Aspergillus parasiticus [Bhatnagar 1988]
- strain SRRC 163, anion exchange, hydroxylapatite, DEAE-Sperodex, octyl avidgel, anion-exchange; Aspergillus parasiticus [Keller 1993]
- strain SRRC 2043, ultracentrifugation, ammonium sulfate, DEAE-Sephadex, immunoaffinity column; Aspergillus parasiticus [Liu 1999]

References:
[Yabe 1989] Yabe, K.; Ando, Y.; Hashimoto, J.; Hamasaki, T. Two distinct O-methyltransferases in aflatoxin biosynthesis (1989), Appl. Environ. Microbiol., 55, 2172-2177.
[Bhatnagar 1988] Bhatnagar, D.; Ullah, A.H.J.; Cleveland, T.E. Purification and characterization of a methyltransferase from Aspergillus parasiticus SRRC 163 involved in aflatoxin biosynthetic pathway (1988), Prep. Biochem., 18, 321-349.
[Bhatnagar 1987] Bhatnagar, D.; McCormick, S.P.; Lee, L.S.; Hill, R.A. Identification of O-methylsterigmatocystin as an aflatoxin B1 and G1 precursor in Aspergillus parasiticus (1987), Appl. Environ. Microbiol., 53, 1028-1033.
[Keller 1993] Keller, N.P.; Dischinger, H.C.; Bhatnagar, D.; Cleveland, T.E.; Ullah, A.H.J. Purification of a 40-kilodalton methyltransferase active in the aflatoxin biosynthetic pathway (1993), Appl. Environ. Microbiol., 59, 479-484.
[Liu 1999] Liu, B.H.; Bhatnagar, D.; Chu, F.S. Purification and characterization of 40-kDa sterigmatocystin O-methyltransferase involved in aflatoxin biosynthesis (1999), Nat. Toxins, 7, 63-69.